Pathway figure: Lycopene Production Pathway in Triple KOE
Paper: NetFlow: A tool for isolating carbon flows in genome-scale metabolic networks. Sean G. Mack, et al. Metab Eng Commun. 2021 Jun;12:e00154. PMC7807149, Fig. 6
Automatic matches of the figure's words to Homo sapiens gene names (unchecked): GOPC, RPE, PC

Caption: Lycopene Production Pathway in Triple KOE. coli. By isolating the upstream metabolites from lycopene with a yield >1%, NetFlow isolated the main carbon flow between glucose and lycopene (top). The net reaction for the production of lycopene from pyruvate and G3P was then generated from this subnetwork (bot). The full descriptions for all metabolites and reactions contained in this subnetwork are given in and , respectively.
